Organism: Pseudomonas aeruginosa PAO1
Location: Cytoplasmic
General function: cellular modified amino acid biosynthetic process
Specific function: ligase activity, forming carbon-nitrogen bonds, glutamate-cysteine ligase activity

Gene Ontology
Function: ligase activity, forming carbon-nitrogen bonds; glutamate-cysteine ligase activity
Process: cellular modified amino acid biosynthetic process

Protein: hypothetical protein (PA2181)